Pyridoxine 5'-phosphate synthase (gene PDXJ, UniProt A6KXM3, HMDBP12990); also called PNP synthase

Organism: Phocaeicola vulgatus ATCC 8482
EC: 2.6.99.2
Specific function: Catalyzes the complicated ring closure reaction between the two acyclic compounds 1-deoxy-D-xylulose-5-phosphate (DXP) and 3-amino-2-oxopropyl phosphate (1-amino-acetone-3-phosphate or AAP) to form pyridoxine 5'-phosphate (PNP) and inorganic phosphate.
Domains: PdxJ (PF03740)

Pathways
Biosynthesis of cofactors (map01240); pyridoxine 5'-phosphate biosynthesis; Vitamin B6 metabolism (map00750)

Associated metabolites
D-Erythrose

Gene Ontology
Biological process: pyridoxine biosynthetic process
Cellular component: cytoplasm
Molecular function: pyridoxine 5'-phosphate synthase activity

References
PMID 17579514